# DNA-directed RNA polymerase I subunit RPA43
KEGG ortholog K03004
Symbol: RPA43, POLR1F, TWISTNB

Pathways
* RNA polymerase (map03020)

Functional classification
* KEGG Orthology (KO) > Brite Hierarchies > Protein families: genetic information processing > Transcription machinery
* Transcription machinery > Eukaryotic type > RNA polymerase I system > RNA polymerase I > Pol I specific subunits
* RNA polymerases [br01611.html] > RNA polymerases in prokaryotes and eukaryotes

Genes in model organisms
* Homo sapiens (human): POLR1F
* Mus musculus (house mouse): Polr1f
* Drosophila melanogaster (fruit fly): Polr1F
* Saccharomyces cerevisiae (budding yeast): RPA43
* Rattus norvegicus (rat): Polr1f
* Danio rerio (zebrafish): polr1f
* Schizosaccharomyces pombe (fission yeast): rpa43
* Oryza sativa japonica (Japanese rice): 4325336

References
* Kuhn CD et al. Functional architecture of RNA polymerase I. Cell 131:1260-72 (2007) doi:10.1016/j.cell.2007.10.051
